epd-pgk-fbaA
Escherichia coli K-12 MG1655, RegulonDB 14.5

Location: 3070165-3073691, reverse strand
Promoter sequences: the transcription start is the capital letter

Genes in order:
1. epd (b2927): D-erythrose-4-phosphate dehydrogenase
2. pgk (b2926): phosphoglycerate kinase
3. fbaA (b2925): fructose-bisphosphate aldolase class II

Transcription units:
- pgk, from promoter pgkp2, start -26 from pgk, sequence cacgacgttagctatggctactgttgctttcaggtaagacgcaagcagcgtctgcaaaacTtttagaatcaacgagaggat; ends at a mapped terminator. Strong evidence, PMID 16102000.
- pgk, fbaA, from promoter pgkp2, start -26 from pgk, sequence cacgacgttagctatggctactgttgctttcaggtaagacgcaagcagcgtctgcaaaacTtttagaatcaacgagaggat. Strong evidence, PMID 16102000.
- pgk, from promoter pgkp3 (sigma70), start -113 from pgk, sequence cacccaaacccgggtcagtggcgcacacctgatcaaaacgttggtctggtgcgataacgaAtggggctttgctaaccgaat; ends at a mapped terminator. Strong evidence, PMID 16102000.
- pgk, fbaA, from promoter pgkp3 (sigma70), start -113 from pgk, sequence cacccaaacccgggtcagtggcgcacacctgatcaaaacgttggtctggtgcgataacgaAtggggctttgctaaccgaat. Strong evidence, PMID 16102000.
- epd, pgk, fbaA, from promoter epdp2 (sigma38), start -132 from epd, sequence aatgtcttcttcggctggacaaacattccttttattccacgtttcgcttatcctagctgaAgcgtttcagtcgattaaatg; activated by CRP-cyclic-AMP; repressed by Cra. Strong evidence, PMID 16102000.
- epd, pgk, from promoter epdp2 (sigma38), start -132 from epd, sequence aatgtcttcttcggctggacaaacattccttttattccacgtttcgcttatcctagctgaAgcgtttcagtcgattaaatg; activated by CRP-cyclic-AMP; repressed by Cra; ends at a mapped terminator. Confirmed evidence, PMID 16102000, 9851989, 2546007.
- pgk, fbaA, from promoter pgkp1 (sigma70), start -235 from pgk, sequence gaagtcaacctgttgctgcaaaaagcagcacaaggtgcatttcatggtatagttgactatAcggaattgccgttggtctct. Strong evidence, PMID 16102000.
- epd, pgk, fbaA, from promoter epdp (sigma70), start -132 from epd, sequence aatgtcttcttcggctggacaaacattccttttattccacgtttcgcttatcctagctgaAgcgtttcagtcgattaaatg; activated by CRP-cyclic-AMP; repressed by Cra. Strong evidence, PMID 16102000.
- pgk, from promoter pgkp1 (sigma70), start -235 from pgk, sequence gaagtcaacctgttgctgcaaaaagcagcacaaggtgcatttcatggtatagttgactatAcggaattgccgttggtctct; ends at a mapped terminator. Strong evidence, PMID 16102000.
- epd, pgk, from promoter epdp (sigma70), start -132 from epd, sequence aatgtcttcttcggctggacaaacattccttttattccacgtttcgcttatcctagctgaAgcgtttcagtcgattaaatg; activated by CRP-cyclic-AMP; repressed by Cra; ends at a mapped terminator. Confirmed evidence, PMID 16102000, 9851989, 2546007.
